Pathway figure: L-fucose inhibits neuroinflammation and acts as an antidepressant
Paper: Exogenous L-fucose attenuates depression induced by chronic unpredictable stress: Implicating core fucosylation has an antidepressant potential. Dan Wang, et al. J Biol Chem. 2025 Mar;301(3). PMC11879694, F9

Caption: L-fucose inhibits neuroinflammation and acts as an antidepressant.Fut8+/− mice exhibited depressive-like behaviors earlier than Fut8+/+ mice following CUS and displayed excessive microglia activation along with elevated cytokine expression levels. These changes may impair neuronal synaptic plasticity. Administration of exogenous L-fucose enhanced core fucosylation of gp130 through the salvage pathway for GDP-fucose synthesis, subsequently preventing the complex formation between gp130 and IL-6R, then inhibiting hippocampal microglia activation and subsequent neuroinflammation via the JAK2/STAT3 pathway. This intervention may reverse the synaptic plasticity disorder induced by CUS and ultimately alleviate depressive-like behaviors. Our previous research showed that the suppressive effect of L-fucose on IL-6 induction by LPS was observed only in the Fut8+/+ cells, not in the Fut8−/− microglia (45), highlighting the significance of core fucosylation in neuroinflammation. Additionally, complex formation between gp130 and IL-6R was significantly increased in the Fut8−/− cells compared to Fut8+/+ cells. Thus, we conclude that L-fucose inhibits neuroinflammation and acts as an antidepressant, at least partly through the upregulation of core fucosylation, which negatively regulates specific cytokine receptors, including the interaction between gp130 and IL-6R. This figure is created with BioRender.com
